tranilast
Homo sapiens, Comparative Toxicogenomics Database, MeSH C012293

Tranilast results in increased expression of mRNA:
- AHR, CYP1A1 (PMID 25826687)

Tranilast results in decreased expression of mRNA:
- CXCR4 (PMID 25826687)

Tranilast affects the expression of mRNA:
- CYP1B1 (PMID 25826687)

Tranilast results in decreased activity of protein:
- TRPV2 (PMID 30235802)

Interactions in context:
- AHR protein promotes the reaction [tranilast results in increased expression of AHR mRNA] (PMID 25826687, 25826687)
- AHR protein promotes the reaction [tranilast results in increased expression of CYP1A1 mRNA] (PMID 25826687)
- AHR protein results in increased susceptibility to tranilast (PMID 25826687)
- tranilast promotes the reaction [AHR protein binds to CYP1A1 promoter] (PMID 25826687)
- tranilast inhibits the reaction [GSTP1 protein results in increased metabolism of 1-chloro-2,4-dinitrobenzene-glutathione conjugate] (PMID 23769903)

Effects on cell and tissue processes:
- tranilast inhibits the reaction [Cannabidiol results in increased positive regulation of calcium ion import across plasma membrane], in Testis (PMID 30235802)
- tranilast inhibits the reaction [Cannabidiol results in increased positive regulation of calcium ion import across plasma membrane], in Podocytes, Cell Line (PMID 28945920)
